tax1bp3 (ZFIN:ZDB-GENE-040426-2830)
Organism: Danio rerio
Type: Gene Ontology causal activity model

Annotated activities:
- tax1bp3 acts causally upstream of or within convergent extension involved in axis elongation [mutant phenotype: PMID 17394599]